Organism: Homo sapiens

## Subunits
Interleukin-1 receptor-associated kinase 1 (IRAK1, UniProt P51617), EC 2.7.11.1. Serine/threonine-protein kinase that plays a critical role in initiating innate immune response against foreign pathogens. Involved in Toll-like receptor (TLR) and IL-1R signaling pathways. Is rapidly recruited by MYD88 to the receptor-signaling complex upon TLR activation. Association with MYD88 leads to IRAK1 phosphorylation by IRAK4 and subsequent autophosphorylation and kinase activation. Phosphorylates E3 ubiquitin ligases Pellino proteins (PELI1, PELI2 and PELI3) to promote pellino-mediated polyubiquitination of IRAK1. Then, the ubiquitin-binding domain of IKBKG/NEMO binds to polyubiquitinated IRAK1 bringing together the IRAK1-MAP3K7/TAK1-TRAF6 complex and the NEMO-IKKA-IKKB complex. In turn, MAP3K7/TAK1 activates IKKs (CHUK/IKKA and IKBKB/IKKB) leading to NF-kappa-B nuclear translocation and activation. Alternatively, phosphorylates TIRAP to promote its ubiquitination and subsequent degradation. Phosphorylates the interferon regulatory factor 7 (IRF7) to induce its activation and translocation to the nucleus, resulting in transcriptional activation of type I IFN genes, which drive the cell in an antiviral state. When sumoylated, translocates to the nucleus and phosphorylates STAT3.
Interleukin-1 receptor-associated kinase-like 2 (IRAK2, UniProt O43187). Binds to the IL-1 type I receptor following IL-1 engagement, triggering intracellular signaling cascades leading to transcriptional up-regulation and mRNA stabilization

Enzyme or complex: IRAK1-IRAK2 complex